MNXR135657: caffeine:ubiquinone oxidoreductase

Reaction: 1,3,7-Trimethyluric acid (MNXM1368926) + H2O (WATER) = caffeine (MNXM680) + O2 (MNXM735438)
Not balanced or not checked.
Compounds:
- 1,3,7-Trimethyluric acid (MNXM1368926; seedM:cpd15077), C8H10N4O3, charge 0, SMILES CN1C(=O)N(C)C(O)=C2C1=NC(=O)N2C
- H2O (WATER; mnx:WATER), H2O, charge 0, SMILES [H]O[H]
- caffeine (MNXM680; chebi:27732), C8H10N4O2, charge 0, SMILES CN1C=NC2=C1C(=O)N(C)C(=O)N2C
- O2 (MNXM735438; chebi:15379), O2, charge 0, SMILES O=O
EC numbers: 1.17.5.-; 1.17.5.2 (caffeine dehydrogenase)

The same reaction in each source database:
- ModelSEED rxn07770 (caffeine:ubiquinone oxidoreductase; R07980): O2 + 2 H+ + Caffeine = H2O + 1,3,7-Trimethyluric acid
- ModelSEED rxn31538 (R_R07980_c; caffeine:ubiquinone oxidoreductase): O2 + 2 H+ + Caffeine = H2O + 1,3,7-Trimethyluric acid
